LINC01549 (Homo sapiens): relations recorded in Comparative Toxicogenomics Database
Pathway Commons computed the links between genes from records about chemicals. Many just mean that two genes share a chemical or a treatment in the cited papers.

LINC01549 has its expression controlled by NOG [PMID 27188386].
LINC01549 is affected by dorsomorphin [PMID 27188386]; entinostat [PMID 27188386]; valproic acid [PMID 23179753, 24383497, 25979313, 26272509, 27188386, 28001369]; vorinostat [PMID 27188386].